3-deoxy-D-manno-octulosonic-acid transferase (waaA, PA4988); also called KDO transferase

Organism: Pseudomonas aeruginosa PAO1
Location: Cell inner membrane; Single-pass membrane protein (Probable)
General function: Involved in biosynthetic process
Specific function: Essential step in lipopolysaccharides biosynthesis. Acts at transfer of 3-deoxy-D-mono octulonic acid (KDO) from CMP-KDO to a tetraacyldisaccharide 1,4'-bisphosphate precursor of lipid A (lipid IVA). Transfers two molecules of KDO to lipid IVA. Degraded by FtsH; therefore FtsH regulates the addition of the sugar moiety of the LPS and thus the maturation of the LPS precursor

Reactions
KDO-lipid IV(A) + CMP-3-Deoxy-D-manno-octulosonate <=> Di[3-deoxy-D-manno-octulosonyl]-lipid IV(A) + Cytidine monophosphate
Di[3-deoxy-D-manno-octulosonyl]-lipid IV(A) + CMP-3-Deoxy-D-manno-octulosonate <=> alpha-Kdo-(2->8)-alpha-Kdo-(2->4)-alpha-Kdo-(2->6)-lipid IVA + Cytidine monophosphate
Alpha-Kdo-(2->6)-lipid IV(A) + CMP-3-Deoxy-D-manno-octulosonate => alpha-Kdo-(2->4)-alpha-Kdo-(2->6)-lipid IV(A) + Cytidine monophosphate

Metabolites
(2-N,3-O-bis(3-Hydroxytetradecanoyl)-4-O-phosphono-beta-D-glucosaminyl)-(1->6)-(2-N,3-O-bis(3-hydroxytetradecanoyl)-beta-D-glucosaminyl phosphate); 2,3,2'3'-Tetrakis(3-hydroxytetradecanoyl)-D-glucosaminyl-1,6-beta-D-glucosamine 1,4'-bisphosphate; 2,3,2'3'-Tetrakis(beta-hydroxymyristoyl)-D-glucosaminyl-1,6-beta-D-glucosamine 1,4'-bisphosphate; a-Kdo-(2->4)-a-Kdo-(2->6)-lipid IVA; alpha-Kdo-(2??)-lipid IVA; CMP-3-Deoxy-D-manno-octulosonate; Cytidine monophosphate; Hydrogen ion; KDO(2)-lipid IV(A); KDO-lipid IV(A)

Gene Ontology
Function: binding; carbohydrate binding; catalytic activity; sugar binding; transferase activity
Process: biosynthetic process; carbohydrate metabolic process; metabolic process; primary metabolic process